Alanine and Aspartate Metabolism

Organism: Mycoplasma genitalium G37
Source: MgenCyc 16.0

Identifier: ALA_ASP_METABOLISM
Pathway class: Pathway

Reactions in order:
1. ATP [c] + water [c] => ADP [c] + hydrogen ion [c] + phosphate [c] (ATPHs_ProteinTranslocation_SecA)
   enzyme: Protein translocation (SecA), encoded by preprotein translocase, SecA subunit (MG_072); located in c
2. L-alanine [c] + Pyridoxal 5'-phosphate [c] => Pyridoxamine 5'-phosphate [c] + pyruvate [c] (EC 2.6.1.54; GlyA2)
   no enzyme is linked to this step in the database

Genes (1): preprotein translocase, SecA subunit
